Organism: Homo sapiens

Regulation collected from pathway and interaction resources:
1. AKT1 (RAC-alpha serine/threonine-protein kinase) acts on [this gene product] [PhosphoPoint, SPIKE; PMID 16189514]
2. Signalling regulators without a cited paper, each acts on [this gene product]: ABL1, MAPK14, PAK1 [PhosphoPoint]

Intercellular roles and location: intracellular

Target: NCF1C
Identifier: A8MVU1
Protein name: Putative neutrophil cytosol factor 1C